MNXR149534: abieta-7,13-diene,[reduced NADPH---hemoprotein reductase]:oxygen oxidoreductase (18-hydroxylating)

Reaction: abieta-7,13-diene + [Reduced NADPH---hemoprotein reductase] + O2 = [Oxidized NADPH---hemoprotein reductase] + abieta-7,13-dien-18-ol + H2O
Not balanced or not checked.
EC numbers: 1.14.14.144 (abieta-7,13-diene hydroxylase)

The same reaction in each source database:
- KEGG R06351 (abieta-7,13-diene,[reduced NADPH---hemoprotein reductase]:oxygen oxidoreductase (18-hydroxylating)): (-)-Abietadiene + [Reduced NADPH---hemoprotein reductase] + Oxygen <=> Abietinol + [Oxidized NADPH---hemoprotein reductase] + H2O
